4-alpha-D-nigerosylglucose (cpd24014) in ModelSEED biochemistry

formula C18H32O16, charge 0, mass 504.0; SMILES OC[C@H]1O[C@H](O[C@@H]2[C@@H](O)[C@@H](O[C@H]3[C@H](O)[C@@H](O)C(O)O[C@@H]3CO)O[C@H](CO)[C@H]2O)[C@H](O)[C@@H](O)[C@@H]1O; InChIKey ODDPRQJTYDIWJU-XSWYGTBLSA-N

Synonyms: nigerosyl-alpha-(1->4)-D-glucose

MetaCyc CPD-13732

Formed in:
- Nigerans <=> Nigerose + 4-alpha-D-nigerosylglucose (rxn17980, EC 3.2.1.61)
- H2O + Nigerans <=> Nigerose + 4-alpha-D-nigerosylglucose (rxn41200, EC 3.2.1.61)